Regulon: SPO0590 regulon
Species: Jannaschia sp. CCS1
Database: RegPrecise 3
Biological process: Sugar utilization
Regulator family: LacI
Regulator locus tag: Jann_1347, Jann_1397
Regulog: SPO0590 - Rhodobacterales
Regulator type: Transcription factor
Regulation mode: repressor
Size: 12 genes in 4 operons
Method: comparative genomics reconstruction; positions are relative to the first gene's start codon

Regulated operons:
- hisD1-gno-sdh-comD-comE-ldh. Sites: AATTGTAATGGCTTGCATCG at -130 (score 5.1); TAATGTAAGGGCTTACACAC at -107 (score 5.7). Genes: hisD1 (Jann_1398): putative histidinol dehydrogenase; gno (Jann_1399): Gluconate 5-dehydrogenase (EC 1.1.1.69); sdh (Jann_1400): Sorbitol dehydrogenase (EC 1.1.1.14); comD (Jann_1401): Sulfopyruvate decarboxylase - alpha subunit (EC 4.1.1.79); comE (Jann_1402): Sulfopyruvate decarboxylase - beta subunit (EC 4.1.1.79); ldh (Jann_1403): L-lactate dehydrogenase (EC 1.1.2.3).
- SPO0590. Sites: CAATGTAAGCTGTTACAATT at -118 (score 5.7); AAATGCAAGCGCTTACATTT at -95 (score 6.7). Genes: SPO0590 (Jann_1347): Transcriptional regulator, LacI family.
- dctP-dctQ-dctM-usp. Site: AATTGTAACAGCTTACATTG at -281 (score 5.7). Genes: dctP (Jann_1349): C4-dicarboxylate ABC transporter, periplasmic component; dctQ (Jann_1350): C4-dicarboxylate ABC transporter, small permease component; dctM (Jann_1351): C4-dicarboxylate ABC transporter, large permease component; usp (Jann_1352): Universal stress family protein.
- SPO0590. Sites: GTGTGTAAGCCCTTACATTA at -79 (score 5.7); CGATGCAAGCCATTACAATT at -56 (score 5.1). Genes: SPO0590 (Jann_1397): Transcriptional regulator, LacI family.
